MNXR143829: UDP-glucose:sterol 3-O-beta-D-glucosyltransferase

Reaction: UDP + H(+) + cholesteryl 3-beta-D-glucoside = UDP-alpha-D-glucose + cholesterol
Mass and charge balanced.
EC numbers: 2.4.1.173 (sterol 3beta-glucosyltransferase)

The same reaction in each source database:
- MetaCyc RXN-12127 (UDP-glucose:sterol 3-O-beta-D-glucosyltransferase): UDP-alpha-D-glucose + cholesterol => UDP + cholesteryl-beta-D-glucoside + H+
- Rhea 61848: cholesterol + UDP-alpha-D-glucose = cholesteryl 3-beta-D-glucoside + UDP + H(+)
- ModelSEED rxn22416 (UDP-glucose:sterol 3-O-beta-D-glucosyltransferase; RXN-12127.c): Cholesterol + UDP-GLUCOSE = UDP + Cholesteryl-beta-D-glucoside
- ModelSEED rxn22418 (UDP-glucose:sterol 3-O-beta-D-glucosyltransferase; RXN-12127.e): Cholesterol + UDP-GLUCOSE = UDP + Cholesteryl-beta-D-glucoside
- ModelSEED rxn28213 (UDP-glucose:sterol 3-O-beta-D-glucosyltransferase; RXN-12127.v): Cholesterol + UDP-GLUCOSE = UDP + Cholesteryl-beta-D-glucoside
- ModelSEED rxn37109 (UDP-glucose:sterol 3-O-beta-D-glucosyltransferase; RXN-12127.c.metaexp.CPD-12575): UDP-glucose + Cholesterol = UDP + Cholesteryl-beta-D-glucoside
- ModelSEED rxn37110 (UDP-glucose:sterol 3-O-beta-D-glucosyltransferase; RXN-12127.e.metaexp.CPD-12575): UDP-glucose + Cholesterol = UDP + Cholesteryl-beta-D-glucoside
- ModelSEED rxn37713 (UDP-glucose:sterol 3-O-beta-D-glucosyltransferase; RXN-12127.v.araexp.CPD-12575): UDP-glucose + Cholesterol = UDP + Cholesteryl-beta-D-glucoside
